MNXR130836: papain

Reaction: QP-3-nitrotyrosine-D + 2-Aminobenzoyl-LQ = 2-Aminobenzoyl-LQQP-3-nitrotyrosine-D + H2O
Not balanced or not checked.
Compounds:
- QP-3-nitrotyrosine-D (MNXM162991; sabiorkM:27032)
- 2-Aminobenzoyl-LQ (MNXM163650; sabiorkM:27054)
- 2-Aminobenzoyl-LQQP-3-nitrotyrosine-D (MNXM165815; sabiorkM:27055)
- H2O (WATER; mnx:WATER), H2O, charge 0, SMILES [H]O[H]
EC numbers: 3.4.22; 3.4.22.2 (papain)

The same reaction in each source database:
- SABIO-RK 11835: H2O + 2-Aminobenzoyl-LQQP-3-nitrotyrosine-D = QP-3-nitrotyrosine-D + 2-Aminobenzoyl-LQ
